# HSFA2 regulon

Organism: Arabidopsis thaliana
Source: ATRM (Arabidopsis Transcriptional Regulatory Map)

Activated targets (8):
- GOLS2 (AT1G56600), galactinol synthase 2: PMID 18502973, 15610345
- ATGOLS4 (AT1G60470), galactinol synthase 4: PMID 18502973
- HSP101 (AT1G74310), heat shock protein 101: PMID 17890230
- GOLS1 (AT2G47180), galactinol synthase 1: PMID 18502973, 15610345
- APX2 (AT3G09640), ascorbate peroxidase 2: PMID 17085506
- ELIP1 (AT3G22840), Chlorophyll A-B binding family protein: PMID 17890230
- MBF1C (AT3G24500), multiprotein bridging factor 1C: PMID 17890230
- ATSIP2 (AT3G57520), seed imbibition 2: PMID 18502973

Regulator gene: AT2G26150, heat shock transcription factor A2
